Malpibaldin A, Malpibaldin B, Malpibaldin C biosynthetic gene cluster from Mortierella alpina ATCC 32222 (MIBiG BGC0003053)

Organism: Mortierella alpina ATCC 32222 (NCBI taxon 685557)
Biosynthetic class: NRPS, Type I
Locus: MT800759, positions 1-17499. Evidence linking the locus to the compound: Gene expression correlated with compound production [doi:10.1128/AEM.02051-20]
Annotation: completeness complete, quality high, entry pending.

Compounds
Malpibaldin A: class Macrocyclic; SMILES CC(C)C[C@H]1NC(=O)[C@@H](CC2=CC=CC=C2)NC(=O)[C@H](CC(C)C)NC(=O)[C@H](NC(=O)[C@H](CC(C)C)NC1=O)C(C)C; structure evidence: NMR [doi:10.1021/acs.orglett.9b00193]
Malpibaldin B: C34H52N6O5, 624.3999 Da; class Macrocyclic; SMILES CC(C)C[C@@H]1NC(=O)[C@@H](CC(C)C)NC(=O)[C@@H](CC2=C[NH]C3=CC=CC=C23)NC(=O)[C@H](CC(C)C)NC(=O)[C@@H](C(C)C)NC1=O; structure evidence: NMR [doi:10.1021/acs.orglett.9b00193]; database ids npatlas:NPA026747
Malpibaldin C: class Macrocyclic; SMILES CC(C)C[C@H]1NC(=O)[C@@H](CC2=CC=C(O)C=C2)NC(=O)[C@H](CC(C)C)NC(=O)[C@H](NC(=O)[C@H](CC(C)C)NC1=O)C(C)C; structure evidence: MS/MS [doi:10.1021/acs.orglett.9b00193]

Single NRPS-gene entry, but seems enough to produce malpibaldins

Genes, in cluster order
mpbA (QOW41314.1; 5541 aa, + strand): malpibaldin synthetase. predicted role: biosynthetic; domain order AMP-binding - PCP - Condensation_Dual - AMP-binding - PCP - Condensation_LCL - AMP-binding - PCP - Condensation_Dual - AMP-binding - PCP - Condensation_Dual - AMP-binding - PCP - Thioesterase

References: doi:10.1128/AEM.02051-20, doi:10.1021/acs.orglett.9b00193